Ovarian steroidogenesis
Signed signalling graph, receptors to effectors. Organism: Homo sapiens.
Genes (39): ACOT2, ADCY1, ADCY2, ADCY3, ADCY4, ADCY5, ADCY6, ADCY7, ADCY8, ADCY9, AKR1C3, CGA, CYP17A1, CYP19A1, FSHB, FSHR, GNAS, HSD17B1, HSD17B2, HSD17B7, HSD3B1, HSD3B2, IGF1, IGF1R, INS, INSR, JMJD7-PLA2G4B, LHB, LHCGR, PLA2G4A, PLA2G4B, PLA2G4C, PLA2G4D, PLA2G4E, PLA2G4F, PRKACA, PRKACB, PRKACG, STAR

CGA (any of CGA, LHB) activates (+) LHCGR
LHCGR activates (+) GNAS
GNAS activates (+) ADCY1; PLA2G4B
ADCY1 (any of ADCY1, ADCY2, ADCY3, ADCY5, ADCY6, ADCY7, ADCY8, ADCY9, ADCY4) activates (+) 3',5'-cyclic AMP
3',5'-cyclic AMP activates (+) PRKACA; ACOT2; PLA2G4B
PLA2G4B (any of PLA2G4B, PLA2G4E, PLA2G4F, PLA2G4D, PLA2G4A, PLA2G4C, JMJD7-PLA2G4B) activates (+) Lipid metabolism
FSHB activates (+) FSHR
FSHR activates (+) GNAS
GNAS activates (+) ADCY1
3',5'-cyclic AMP activates (+) PRKACA
INS activates (+) INSR
INSR activates (+) Carbohydrate metabolism
IGF1 activates (+) IGF1R
IGF1R activates (+) PRKACA
PRKACA (any of PRKACA, PRKACB, PRKACG) activates (+) HSD3B1; STAR; CYP17A1
CYP17A1 activates (+) Steroidogenesis
STAR activates (+) Steroidogenesis
HSD3B1 (any of HSD3B1, HSD3B2) activates (+) Steroidogenesis
PRKACA (any of PRKACA, PRKACB, PRKACG) activates (+) HSD17B2; CYP19A1; HSD17B1
HSD17B1 (any of HSD17B1, HSD17B7) activates (+) Lipid metabolism
HSD17B2 (any of HSD17B2, AKR1C3) activates (+) Lipid metabolism